Automatic matches of the figure's words to Homo sapiens gene names (unchecked): IFNR, TYK2, IRF9, NLRP3, MAVS, TLR3, IRF7, IRF3, CH25H

Caption: Schematic diagram for activation of innate immune responses and interferon (IFN) signaling pathway after influenza A virus (IAV) infection. Intracellular detection conducted by pathogen recognition receptors (PRRs), including retinoic acid-inducible gene-I proteins (RIG-I), melanoma differentiation-associated gene 5 (MDA5), and toll-like receptors (TLRs), activate transcription factors such as IRFs and nuclear factor kappa-light-chain-enhancer of activated B cells (NF-κB), resulting in expression of IFNs and interferon-stimulated genes (ISGs).
Paper: Host–Virus Interaction: How Host Cells Defend against Influenza A Virus Infection. Yun Zhang, et al. Viruses. 2020 Apr;12(4):376. PMC7232439, Figure 1
Pathway figure: Schematic diagram for activation of innate immune responses and interferon (IFN) signaling pathway after influenza A virus (IAV) infection
